Aox1 (MGI:MGI:88035)
Organism: Mus musculus
Type: Gene Ontology causal activity model

Annotated activities:
- Aox1 has aldehyde oxidase activity [direct assay: PMID 6372555]